A compound

Properties
Formula: C13H23N3O4
Exact mass: 285.1689
Mol weight: 285.3394

The compound described above: Leu-Gly-Pro
KEGG compound C01833

Cross-references
PubChem: 4952
ChEBI: 6414
NIKKAJI: J1.885.430I
